Pathway figure: Transcriptome-wide association study identifies novel blood-based gene biomarker candidates for Alzheimer’s disease risk
Paper: A transcriptome-wide association study identifies novel blood-based gene biomarker candidates for Alzheimer’s disease risk. Yanfa Sun, et al. Hum Mol Genet. 2022 Jan 15;31(2):289-299. PMC8831284, F3
Automatic matches of the figure's words to Homo sapiens gene names (unchecked): TAF6, RIN3, XYLT1, RNF40, SNX32, MS4A4A, ZNF232, ACE, EPHA1, INCA1, NECTIN2, NRF1, TRAPPC6A, YPEL3, PVR, TP53INP1

Caption: The top molecular networks identified by Ingenuity Pathway Analysis (IPA). Molecule fill color: the white fill color shows molecules from the Knowledge Base—not part of our TWAS identified gene for ad risk; the gray fill color shows molecules of our TWAS identified genes for ad risk. Shape: Other, Complex/Group/Other, Enzyme, Kinase, Peptidase, Transcription regulator. Relationship line: direct interaction, indirect interaction. More information of PIA legend can be found in: https://qiagen.secure.force.com/KnowledgeBase/?id=kA41i000000L5rTCAS.
